Carbamazepine
Rattus norvegicus, Comparative Toxicogenomics Database, MeSH D002220

Carbamazepine results in increased expression of mRNA:
- Abcc3, Akr7a3, Aldh1a1, Cyp1a1, Cyp3a23-3a1, Enpep, Ephx1, Gsta2, Gstm1, Gstm2, Hmox1, Hsp90aa1, Me1, Nqo1, Pgrmc1, St13, Tkt, Txnrd1, Ugdh, Ugt1a1, UGT1A6, Ugt2b1 (PMID 17381134)
- Bcl2, Bdnf (PMID 18719996)
- Cd36, Sult2a6 (PMID 28138970)
- Cyp2b1, Cyp2b2 (PMID 16125621)
- Casp3 (PMID 19815060)
- Nos2 (PMID 12429386)

Carbamazepine results in decreased expression of mRNA:
- Cp, Cyp1a2, Cyp2e1, Cyp4a1, Ephx2, F10, G6pc1, Hsp90aa1, Igf1, Nucleolin, Slc22a7, Sult1a1, Tkt, Ugdh (PMID 17381134)
- Cd151 (PMID 11682256)
- Ppp3ca (PMID 14642444)

Carbamazepine results in increased expression of protein:
- Abcc1, Nr1i2, Nr1i3 (PMID 18473823)
- Bcl2, Bdnf (PMID 18719996)
- ABCB1 (PMID 15569486)
- Adrb1 (PMID 16478526)
- Nos2 (PMID 14511393)

Carbamazepine results in increased expression of:
- Il17a, Il1b, Tgfb1, Tnf (PMID 28267586)
- S100a1 (PMID 28138970)

Carbamazepine results in decreased expression of protein:
- Drd2 (PMID 16478526)
- Fos (PMID 7789465)
- Ppp3ca (PMID 14642444)
- Slc19a1 (PMID 21737571)

Carbamazepine results in decreased expression of:
- Gh1, Ifng, Il2, Il4 (PMID 28267586)

Carbamazepine affects the expression of mRNA:
- Bdnf, Cort (PMID 31324950)
- Nefh (PMID 22954530)

Carbamazepine results in increased activity of protein:
- Gabra1, Gabra2 (PMID 18717705)
- Slc1a1 (PMID 16150575)

Carbamazepine results in decreased activity of protein:
- Kcnn2 (PMID 10915830)
- Slc19a1 (PMID 17482559)

Carbamazepine results in increased phosphorylation of protein:
- Marcks (PMID 14642444)

Interactions in context:
- [[Dietary Fats co-treated with Carbamazepine] affects the susceptibility to Streptozocin] which results in decreased expression of ABCA1 mRNA (PMID 35786680)
- [Dietary Fats co-treated with Streptozocin co-treated with Carbamazepine] results in decreased expression of ABCA1 mRNA (PMID 35786680)
- [[Streptozocin co-treated with Carbamazepine] affects the susceptibility to Dietary Fats] which results in decreased expression of ABCA1 mRNA (PMID 35786680)
- Amino Acids, Peptides, and Proteins inhibits the reaction [Carbamazepine results in increased expression of ABCB1 protein] (PMID 18473823)
- Carbamazepine results in increased expression of and results in increased activity of ABCB1A protein (PMID 18440557)
- KN 62 inhibits the reaction [Carbamazepine results in increased expression of ABCC1 protein] (PMID 18473823)
- Tetradecanoylphorbol Acetate inhibits the reaction [Carbamazepine results in increased expression of ABCC1 protein] (PMID 18473823)
- KN 62 inhibits the reaction [Carbamazepine results in increased expression of ABCC2 protein] (PMID 18473823)
- Tetradecanoylphorbol Acetate inhibits the reaction [Carbamazepine results in increased expression of ABCC2 protein] (PMID 18473823)
- [Dietary Fats co-treated with Streptozocin co-treated with Carbamazepine] results in decreased expression of ACOX1 mRNA (PMID 35786680)
- [[Streptozocin co-treated with Carbamazepine] affects the susceptibility to Dietary Fats] which results in decreased expression of ACOX1 mRNA (PMID 35786680)
- [[Streptozocin co-treated with Carbamazepine] affects the susceptibility to Dietary Fats] which results in decreased expression of APOB mRNA (PMID 35786680)
- [[Dietary Fats co-treated with Carbamazepine] affects the susceptibility to Streptozocin] which results in decreased expression of ATG5 mRNA (PMID 35786680)
- [[Streptozocin co-treated with Carbamazepine] affects the susceptibility to Dietary Fats] which results in decreased expression of ATG5 mRNA (PMID 35786680)
- [[Streptozocin co-treated with Carbamazepine] affects the susceptibility to Dietary Fats] which results in decreased expression of BECN1 mRNA (PMID 35786680)
- [Carbamazepine affects the susceptibility to [Dietary Fats co-treated with Streptozocin]] which results in decreased expression of CYBA mRNA (PMID 35786680)
- [[Streptozocin co-treated with Carbamazepine] affects the susceptibility to Dietary Fats] which results in decreased expression of CYBA mRNA (PMID 35786680)
- [[Streptozocin co-treated with Carbamazepine] affects the susceptibility to Dietary Fats] which results in increased expression of CYBA protein (PMID 35786680)
- [SOD2 co-treated with CYP3A4] affects the susceptibility to Carbamazepine (PMID 19501153)
- [[Dietary Fats co-treated with Carbamazepine] affects the susceptibility to Streptozocin] which results in decreased expression of DGAT2 mRNA (PMID 35786680)
- [Dietary Fats co-treated with Streptozocin co-treated with Carbamazepine] results in decreased expression of DGAT2 mRNA (PMID 35786680)
- [[Streptozocin co-treated with Carbamazepine] affects the susceptibility to Dietary Fats] which results in decreased expression of DGAT2 mRNA (PMID 35786680)
- Carbamazepine inhibits the reaction [Methamphetamine results in increased expression of FOS protein] (PMID 10731628)
- Carbamazepine inhibits the reaction [Pilocarpine results in decreased expression of GABRA1 mRNA] (PMID 20821261)
- Carbamazepine inhibits the reaction [Pilocarpine results in decreased expression of GABRA5 mRNA] (PMID 20821261)
- Carbamazepine inhibits the reaction [Pilocarpine results in decreased expression of GABRD mRNA] (PMID 20821261)
- [Carbamazepine affects the susceptibility to [Dietary Fats co-treated with Streptozocin]] which results in decreased expression of GPX1 mRNA (PMID 35786680)
- [[Dietary Fats co-treated with Carbamazepine] affects the susceptibility to Streptozocin] which results in decreased expression of GPX1 mRNA (PMID 35786680)
- [Dietary Fats co-treated with Streptozocin co-treated with Carbamazepine] results in decreased expression of GPX1 mRNA (PMID 35786680)
- [[Streptozocin co-treated with Carbamazepine] affects the susceptibility to Dietary Fats] which results in decreased expression of GPX1 mRNA (PMID 35786680)
- [Carbamazepine affects the susceptibility to [Dietary Fats co-treated with Streptozocin]] which results in increased expression of GPX2 mRNA (PMID 35786680)
- [[Dietary Fats co-treated with Carbamazepine] affects the susceptibility to Streptozocin] which results in increased expression of GPX2 mRNA (PMID 35786680)
- [Dietary Fats co-treated with Streptozocin co-treated with Carbamazepine] results in increased expression of GPX2 mRNA (PMID 35786680)
- [[Streptozocin co-treated with Carbamazepine] affects the susceptibility to Dietary Fats] which results in increased expression of GPX2 mRNA (PMID 35786680)
- Carbamazepine inhibits the reaction [Pilocarpine affects the reaction [mesulergine binds to HTR2C protein]] (PMID 19700373)
- Carbamazepine inhibits the reaction [Pilocarpine inhibits the reaction [mesulergine binds to HTR2C protein]] (PMID 19439326)
- Carbamazepine inhibits the reaction [Pilocarpine results in decreased expression of HTR2C mRNA] (PMID 19439326)
- Carbamazepine inhibits the reaction [Pilocarpine results in decreased expression of HTR2C protein] (PMID 19439326)
- Carbamazepine inhibits the reaction [Pilocarpine results in increased expression of HTR2C mRNA] (PMID 19700373)
- [Carbamazepine affects the susceptibility to [Dietary Fats co-treated with Streptozocin]] which results in decreased expression of LAMP1 mRNA (PMID 35786680)
- [[Dietary Fats co-treated with Carbamazepine] affects the susceptibility to Streptozocin] which results in decreased expression of LAMP1 mRNA (PMID 35786680)
- [Dietary Fats co-treated with Streptozocin co-treated with Carbamazepine] results in decreased expression of LAMP1 mRNA (PMID 35786680)
- [[Streptozocin co-treated with Carbamazepine] affects the susceptibility to Dietary Fats] which results in decreased expression of LAMP1 mRNA (PMID 35786680)
- [Carbamazepine affects the susceptibility to [Dietary Fats co-treated with Streptozocin]] which results in decreased expression of LAMP2 mRNA (PMID 35786680)
- [[Dietary Fats co-treated with Carbamazepine] affects the susceptibility to Streptozocin] which results in decreased expression of LAMP2 mRNA (PMID 35786680)
- [Dietary Fats co-treated with Streptozocin co-treated with Carbamazepine] results in decreased expression of LAMP2 mRNA (PMID 35786680)
- [[Streptozocin co-treated with Carbamazepine] affects the susceptibility to Dietary Fats] which results in decreased expression of LAMP2 mRNA (PMID 35786680)
- [Dietary Fats co-treated with Streptozocin co-treated with Carbamazepine] results in increased expression of MAP1LC3A protein (PMID 35786680)
- [[Streptozocin co-treated with Carbamazepine] affects the susceptibility to Dietary Fats] which results in decreased expression of MAP1LC3B mRNA (PMID 35786680)
- [Carbamazepine affects the susceptibility to [Dietary Fats co-treated with Streptozocin]] which results in decreased expression of NCF2 mRNA (PMID 35786680)
- Carbamazepine results in decreased expression of and results in decreased activity of PC protein (PMID 12840165)
- [[Streptozocin co-treated with Carbamazepine] affects the susceptibility to Dietary Fats] which results in decreased expression of PPARA mRNA (PMID 35786680)
- [[Dietary Fats co-treated with Carbamazepine] affects the susceptibility to Streptozocin] which results in decreased expression of SCD1 mRNA (PMID 35786680)
- [Dietary Fats co-treated with Streptozocin co-treated with Carbamazepine] results in decreased expression of SCD1 mRNA (PMID 35786680)
- [[Streptozocin co-treated with Carbamazepine] affects the susceptibility to Dietary Fats] which results in decreased expression of SCD1 mRNA (PMID 35786680)
- Carbamazepine inhibits the reaction [SLC19A1 protein results in increased uptake of Methotrexate] (PMID 17482559, 21737571)
- [Carbamazepine results in decreased expression of SLC19A1 protein] which results in decreased transport of Methotrexate (PMID 21737571)
- 2-(4-morpholinyl)-8-phenyl-4H-1-benzopyran-4-one inhibits the reaction [Carbamazepine results in increased activity of SLC1A1 protein] (PMID 16150575)
- Wortmannin inhibits the reaction [Carbamazepine results in increased activity of SLC1A1 protein] (PMID 16150575)
- [Dietary Fats co-treated with Streptozocin co-treated with Carbamazepine] results in decreased expression of SQSTM1 protein (PMID 35786680)
- [[Dietary Fats co-treated with Carbamazepine] affects the susceptibility to Streptozocin] which results in decreased expression of SREBF1 mRNA (PMID 35786680)
- [Dietary Fats co-treated with Streptozocin co-treated with Carbamazepine] results in decreased expression of SREBF1 mRNA (PMID 35786680)
- [[Dietary Fats co-treated with Carbamazepine] affects the susceptibility to Streptozocin] which results in decreased expression of SREBF2 mRNA (PMID 35786680)
- [Dietary Fats co-treated with Streptozocin co-treated with Carbamazepine] results in decreased expression of SREBF2 mRNA (PMID 35786680)
- [[Streptozocin co-treated with Carbamazepine] affects the susceptibility to Dietary Fats] which results in decreased expression of SREBF2 mRNA (PMID 35786680)

Effects on cell and tissue processes:
- [Carbamazepine co-treated with Tetrodotoxin] results in decreased action potential initiation, in Cerebral Cortex, Neurons, Cells, Cultured (PMID 36375636)
- Carbamazepine promotes the reaction [Phenytoin results in increased cell death], in Brain (PMID 17636003)
- Carbamazepine results in increased cell death, in Brain (PMID 17636003)
- Carbamazepine results in increased detection of oxidative stress, in Liver (PMID 24486436)
- Carbamazepine results in decreased excitatory postsynaptic potential, in Hippocampus (PMID 12076316)
- Carbamazepine inhibits the reaction [[Dietary Fats co-treated with Streptozocin] results in decreased glucose homeostasis], in Blood (PMID 35786680)
- Carbamazepine inhibits the reaction [[[Dietary Fats co-treated with Streptozocin] results in decreased glucose homeostasis] which results in increased abundance of Blood Glucose], in Blood (PMID 35786680)
- [Dietary Fats co-treated with Streptozocin co-treated with Carbamazepine] results in increased negative regulation of adipose tissue development, in Abdominal Fat (PMID 35786680)
- [[Streptozocin co-treated with Carbamazepine] affects the susceptibility to Dietary Fats] which results in increased negative regulation of adipose tissue development, in Liver (PMID 35786680)
- Carbamazepine inhibits the reaction [Dietary Fats results in decreased negative regulation of organ growth], in Liver (PMID 35786680)
- Carbamazepine inhibits the reaction [Dietary Fats results in decreased positive regulation of adipose tissue development], in Abdominal Fat (PMID 35786680)
- [Dietary Fats co-treated with Streptozocin co-treated with Carbamazepine] results in increased positive regulation of autophagosome assembly, in Liver (PMID 35786680)
- [Carbamazepine affects the susceptibility to [Dietary Fats co-treated with Streptozocin]] which results in increased positive regulation of organ growth, in Liver (PMID 35786680)
- [[Dietary Fats co-treated with Carbamazepine] affects the susceptibility to Streptozocin] which results in increased positive regulation of organ growth, in Liver (PMID 35786680)
- [Dietary Fats co-treated with Streptozocin co-treated with Carbamazepine] results in increased positive regulation of organ growth, in Liver (PMID 35786680)
- Carbamazepine results in decreased prostaglandin biosynthetic process, in Fetus (PMID 28267586)
- [Dietary Fats co-treated with Streptozocin co-treated with Carbamazepine] results in decreased triglyceride homeostasis, in Blood (PMID 35786680)
- [[Dietary Fats co-treated with Streptozocin co-treated with Carbamazepine] results in decreased triglyceride homeostasis] which results in decreased abundance of Triglycerides, in Blood (PMID 35786680)
